N-(2-(4-bromocinnamylamino)ethyl)-5-isoquinolinesulfonamide
Mus musculus, Comparative Toxicogenomics Database, MeSH C063509

N-(2-(4-bromocinnamylamino)ethyl)-5-isoquinolinesulfonamide results in decreased activity of protein:
- Bad (PMID 12629175)
- Tyr (PMID 30849679)

Interactions in context:
- N-(2-(4-bromocinnamylamino)ethyl)-5-isoquinolinesulfonamide inhibits the reaction [ADORA2B protein inhibits the reaction [Ethanol results in increased phosphorylation of RELA protein]] (PMID 35143882)
- N-(2-(4-bromocinnamylamino)ethyl)-5-isoquinolinesulfonamide affects the localization of and results in decreased phosphorylation of BAD protein (PMID 12629175)
- N-(2-(4-bromocinnamylamino)ethyl)-5-isoquinolinesulfonamide promotes the reaction [BAD protein binds to BCL2L1 protein] (PMID 12629175)
- N-(2-(4-bromocinnamylamino)ethyl)-5-isoquinolinesulfonamide inhibits the reaction [7,8-Dihydro-7,8-dihydroxybenzo(a)pyrene 9,10-oxide results in increased cleavage of CASP3 protein] (PMID 32115946)
- N-(2-(4-bromocinnamylamino)ethyl)-5-isoquinolinesulfonamide inhibits the reaction [Tetrachlorodibenzodioxin results in increased expression of CEBPA mRNA] (PMID 17407152)
- N-(2-(4-bromocinnamylamino)ethyl)-5-isoquinolinesulfonamide inhibits the reaction [Hydrogen Peroxide results in increased expression of CEBPB mRNA] (PMID 21220312)
- N-(2-(4-bromocinnamylamino)ethyl)-5-isoquinolinesulfonamide inhibits the reaction [LHB protein results in increased abundance of CEBPB mRNA] (PMID 21220312)
- N-(2-(4-bromocinnamylamino)ethyl)-5-isoquinolinesulfonamide inhibits the reaction [Tetrachlorodibenzodioxin results in increased expression of CEBPB mRNA] (PMID 14684744)
- N-(2-(4-bromocinnamylamino)ethyl)-5-isoquinolinesulfonamide inhibits the reaction [CGB3 results in increased expression of PRL7D1 protein] (PMID 21679748)
- [N-(2-(4-bromocinnamylamino)ethyl)-5-isoquinolinesulfonamide co-treated with U 0126] inhibits the reaction [Isoproterenol results in decreased expression of COL2A1 mRNA] (PMID 21177286)
- [N-(2-(4-bromocinnamylamino)ethyl)-5-isoquinolinesulfonamide co-treated with U 0126] inhibits the reaction [Isoproterenol results in decreased expression of COL2A1 protein] (PMID 21177286)
- N-(2-(4-bromocinnamylamino)ethyl)-5-isoquinolinesulfonamide inhibits the reaction [Isoproterenol results in decreased expression of COL2A1 mRNA] (PMID 21177286)
- N-(2-(4-bromocinnamylamino)ethyl)-5-isoquinolinesulfonamide inhibits the reaction [Isoproterenol results in decreased expression of COL2A1 protein] (PMID 21177286)
- [N-(2-(4-bromocinnamylamino)ethyl)-5-isoquinolinesulfonamide co-treated with SB 203580] inhibits the reaction [perfluorooctane sulfonic acid inhibits the reaction [[CRTC2 protein binds to CREB1 protein modified form] which binds to STAR promoter]] (PMID 33359577)
- [N-(2-(4-bromocinnamylamino)ethyl)-5-isoquinolinesulfonamide co-treated with SB 203580] inhibits the reaction [perfluorooctane sulfonic acid results in increased phosphorylation of CREB1 protein] (PMID 33359577)
- N-(2-(4-bromocinnamylamino)ethyl)-5-isoquinolinesulfonamide inhibits the reaction [4-(3-3,4-p-menthadien-(1,8)-yl)olivetol results in increased phosphorylation of CREB1 protein] (PMID 30841431)
- N-(2-(4-bromocinnamylamino)ethyl)-5-isoquinolinesulfonamide inhibits the reaction [alternariol results in increased expression of CREB1 protein modified form] (PMID 30503586)
- N-(2-(4-bromocinnamylamino)ethyl)-5-isoquinolinesulfonamide inhibits the reaction [Asbestos, Crocidolite results in increased phosphorylation of CREB1 protein] (PMID 17322281)
- N-(2-(4-bromocinnamylamino)ethyl)-5-isoquinolinesulfonamide inhibits the reaction [Bucladesine promotes the reaction [CREB1 protein modified form binds to STAR promoter]] (PMID 19282384)
- N-(2-(4-bromocinnamylamino)ethyl)-5-isoquinolinesulfonamide inhibits the reaction [O-1602 compound results in increased phosphorylation of CREB1 protein] (PMID 30841431)
- N-(2-(4-bromocinnamylamino)ethyl)-5-isoquinolinesulfonamide inhibits the reaction [perfluorooctane sulfonic acid inhibits the reaction [[CRTC2 protein binds to CREB1 protein modified form] which binds to STAR promoter]] (PMID 33359577)
- N-(2-(4-bromocinnamylamino)ethyl)-5-isoquinolinesulfonamide inhibits the reaction [perfluorooctane sulfonic acid results in increased phosphorylation of CREB1 protein] (PMID 33359577)
- N-(2-(4-bromocinnamylamino)ethyl)-5-isoquinolinesulfonamide inhibits the reaction [Sodium Benzoate results in increased phosphorylation of CREB1 protein] (PMID 26399250)
- N-(2-(4-bromocinnamylamino)ethyl)-5-isoquinolinesulfonamide inhibits the reaction [Tetradecanoylphorbol Acetate promotes the reaction [CREB1 protein modified form binds to STAR promoter]] (PMID 19282384)
- N-(2-(4-bromocinnamylamino)ethyl)-5-isoquinolinesulfonamide promotes the reaction [Copper Sulfate results in decreased expression of CREB1 mRNA] (PMID 37353053)
- N-(2-(4-bromocinnamylamino)ethyl)-5-isoquinolinesulfonamide inhibits the reaction [Sodium Oxybate results in increased phosphorylation of CREBBP protein] (PMID 16675135)
- [N-(2-(4-bromocinnamylamino)ethyl)-5-isoquinolinesulfonamide co-treated with SB 203580] inhibits the reaction [perfluorooctane sulfonic acid results in decreased expression of CRTC2 protein] (PMID 33359577)
- N-(2-(4-bromocinnamylamino)ethyl)-5-isoquinolinesulfonamide inhibits the reaction [perfluorooctane sulfonic acid results in decreased expression of CRTC2 protein] (PMID 33359577)
- N-(2-(4-bromocinnamylamino)ethyl)-5-isoquinolinesulfonamide inhibits the reaction [Lithocholic Acid results in increased activity of DIO2 protein] (PMID 19036883)
- [N-(2-(4-bromocinnamylamino)ethyl)-5-isoquinolinesulfonamide co-treated with U 0126] inhibits the reaction [Isoproterenol results in increased expression of FOS mRNA] (PMID 21177286)
- [N-(2-(4-bromocinnamylamino)ethyl)-5-isoquinolinesulfonamide co-treated with U 0126] inhibits the reaction [Isoproterenol results in increased expression of FOSL1 mRNA] (PMID 21177286)
- N-(2-(4-bromocinnamylamino)ethyl)-5-isoquinolinesulfonamide inhibits the reaction [Isoproterenol results in increased expression of FOSL1 mRNA] (PMID 21177286)
- [N-(2-(4-bromocinnamylamino)ethyl)-5-isoquinolinesulfonamide co-treated with U 0126] inhibits the reaction [Isoproterenol results in increased expression of FOSL2 mRNA] (PMID 21177286)
- N-(2-(4-bromocinnamylamino)ethyl)-5-isoquinolinesulfonamide inhibits the reaction [roflupram inhibits the reaction [Copper Sulfate results in decreased expression of GPX1 protein]] (PMID 37353053)
- N-(2-(4-bromocinnamylamino)ethyl)-5-isoquinolinesulfonamide promotes the reaction [Copper Sulfate results in increased expression of GSDMD mRNA] (PMID 37353053)
- N-(2-(4-bromocinnamylamino)ethyl)-5-isoquinolinesulfonamide promotes the reaction [Copper Sulfate results in increased expression of GSDMD protein] (PMID 37353053)
- N-(2-(4-bromocinnamylamino)ethyl)-5-isoquinolinesulfonamide inhibits the reaction [Hydrogen Peroxide results in increased expression of HAS2 mRNA] (PMID 21220312)
- N-(2-(4-bromocinnamylamino)ethyl)-5-isoquinolinesulfonamide inhibits the reaction [LHB protein results in increased abundance of HAS2 mRNA] (PMID 21220312)
- N-(2-(4-bromocinnamylamino)ethyl)-5-isoquinolinesulfonamide inhibits the reaction [Tetrachlorodibenzodioxin results in increased expression of IKBKB mRNA] (PMID 17407152)
- N-(2-(4-bromocinnamylamino)ethyl)-5-isoquinolinesulfonamide promotes the reaction [Copper Sulfate results in increased secretion of IL18 protein] (PMID 37353053)
- N-(2-(4-bromocinnamylamino)ethyl)-5-isoquinolinesulfonamide promotes the reaction [Copper Sulfate results in increased secretion of IL1B protein] (PMID 37353053)
- N-(2-(4-bromocinnamylamino)ethyl)-5-isoquinolinesulfonamide affects the susceptibility to [INS protein co-treated with 1-Methyl-3-isobutylxanthine co-treated with Dexamethasone] (PMID 29288687)
- [N-(2-(4-bromocinnamylamino)ethyl)-5-isoquinolinesulfonamide affects the susceptibility to [INS protein co-treated with 1-Methyl-3-isobutylxanthine co-treated with Dexamethasone]] which results in decreased expression of PLIN2 protein (PMID 29288687)
- N-(2-(4-bromocinnamylamino)ethyl)-5-isoquinolinesulfonamide inhibits the reaction [[licarin A affects the susceptibility to [INS protein co-treated with 1-Methyl-3-isobutylxanthine co-treated with Dexamethasone]] which results in increased expression of LIPE protein] (PMID 29288687)
- N-(2-(4-bromocinnamylamino)ethyl)-5-isoquinolinesulfonamide inhibits the reaction [[licarin A affects the susceptibility to [INS protein co-treated with 1-Methyl-3-isobutylxanthine co-treated with Dexamethasone]] which results in increased expression of LIPE protein modified form] (PMID 29288687)
- N-(2-(4-bromocinnamylamino)ethyl)-5-isoquinolinesulfonamide inhibits the reaction [[licarin A affects the susceptibility to [INS protein co-treated with 1-Methyl-3-isobutylxanthine co-treated with Dexamethasone]] which results in increased expression of PLIN1 protein] (PMID 29288687)
- N-(2-(4-bromocinnamylamino)ethyl)-5-isoquinolinesulfonamide inhibits the reaction [[licarin A affects the susceptibility to [INS protein co-treated with 1-Methyl-3-isobutylxanthine co-treated with Dexamethasone]] which results in increased expression of PNPLA2 protein] (PMID 29288687)
- N-(2-(4-bromocinnamylamino)ethyl)-5-isoquinolinesulfonamide inhibits the reaction [[licarin A affects the susceptibility to [INS protein co-treated with 1-Methyl-3-isobutylxanthine co-treated with Dexamethasone]] which results in increased expression of PPARGC1A protein] (PMID 29288687)
- N-(2-(4-bromocinnamylamino)ethyl)-5-isoquinolinesulfonamide inhibits the reaction [[licarin A affects the susceptibility to [INS protein co-treated with 1-Methyl-3-isobutylxanthine co-treated with Dexamethasone]] which results in increased expression of UCP1 protein] (PMID 29288687)
- N-(2-(4-bromocinnamylamino)ethyl)-5-isoquinolinesulfonamide inhibits the reaction [Tetrachlorodibenzodioxin results in increased expression of IRS1 mRNA] (PMID 17407152)
- [N-(2-(4-bromocinnamylamino)ethyl)-5-isoquinolinesulfonamide co-treated with U 0126] inhibits the reaction [Isoproterenol results in increased expression of JUN mRNA] (PMID 21177286)
- N-(2-(4-bromocinnamylamino)ethyl)-5-isoquinolinesulfonamide inhibits the reaction [Isoproterenol results in increased expression of JUN mRNA] (PMID 21177286)
- N-(2-(4-bromocinnamylamino)ethyl)-5-isoquinolinesulfonamide inhibits the reaction [Tetradecanoylphorbol Acetate promotes the reaction [Bucladesine results in increased expression of JUN protein]] (PMID 18755854)
- [N-(2-(4-bromocinnamylamino)ethyl)-5-isoquinolinesulfonamide co-treated with U 0126] inhibits the reaction [Isoproterenol results in increased expression of JUNB mRNA] (PMID 21177286)
- N-(2-(4-bromocinnamylamino)ethyl)-5-isoquinolinesulfonamide inhibits the reaction [Isoproterenol results in increased expression of JUNB mRNA] (PMID 21177286)
- N-(2-(4-bromocinnamylamino)ethyl)-5-isoquinolinesulfonamide inhibits the reaction [Simvastatin results in decreased expression of LEP mRNA] (PMID 19254925)
- N-(2-(4-bromocinnamylamino)ethyl)-5-isoquinolinesulfonamide inhibits the reaction [LHB protein results in increased abundance of PGR mRNA] (PMID 21220312)
- N-(2-(4-bromocinnamylamino)ethyl)-5-isoquinolinesulfonamide inhibits the reaction [LHB protein results in increased abundance of PTGS2 mRNA] (PMID 21220312)
- N-(2-(4-bromocinnamylamino)ethyl)-5-isoquinolinesulfonamide inhibits the reaction [LHB protein results in increased abundance of TNFAIP6 mRNA] (PMID 21220312)
- N-(2-(4-bromocinnamylamino)ethyl)-5-isoquinolinesulfonamide affects the reaction [Bucladesine results in increased expression of and results in increased phosphorylation of LIPE protein] (PMID 23362264)
- N-(2-(4-bromocinnamylamino)ethyl)-5-isoquinolinesulfonamide inhibits the reaction [Bucladesine results in increased expression of LIPE mRNA] (PMID 23362264)
- N-(2-(4-bromocinnamylamino)ethyl)-5-isoquinolinesulfonamide inhibits the reaction [Thioctic Acid results in increased phosphorylation of LIPE protein] (PMID 22941773)
- N-(2-(4-bromocinnamylamino)ethyl)-5-isoquinolinesulfonamide inhibits the reaction [Colforsin results in increased phosphorylation of MAPK1 protein] (PMID 17322281)
- N-(2-(4-bromocinnamylamino)ethyl)-5-isoquinolinesulfonamide inhibits the reaction [Colforsin results in increased phosphorylation of MAPK3 protein] (PMID 17322281)
- N-(2-(4-bromocinnamylamino)ethyl)-5-isoquinolinesulfonamide inhibits the reaction [isosakuranetin results in increased expression of MITF protein] (PMID 26524968)
- N-(2-(4-bromocinnamylamino)ethyl)-5-isoquinolinesulfonamide inhibits the reaction [Tetrachlorodibenzodioxin results in increased expression of NFKB1 mRNA] (PMID 17407152)
- N-(2-(4-bromocinnamylamino)ethyl)-5-isoquinolinesulfonamide promotes the reaction [Copper Sulfate results in increased expression of NLRP3 protein] (PMID 37353053)
- N-(2-(4-bromocinnamylamino)ethyl)-5-isoquinolinesulfonamide promotes the reaction [Copper Sulfate results in increased expression of NQO1 mRNA] (PMID 37353053)
- N-(2-(4-bromocinnamylamino)ethyl)-5-isoquinolinesulfonamide inhibits the reaction [Bucladesine results in decreased expression of NR0B1 protein] (PMID 18787026)
- N-(2-(4-bromocinnamylamino)ethyl)-5-isoquinolinesulfonamide inhibits the reaction [bisphenol A results in increased expression of NR4A1 mRNA] (PMID 12021184)
- N-(2-(4-bromocinnamylamino)ethyl)-5-isoquinolinesulfonamide inhibits the reaction [Hydrogen Peroxide results in increased expression of PGR mRNA] (PMID 21220312)
- N-(2-(4-bromocinnamylamino)ethyl)-5-isoquinolinesulfonamide inhibits the reaction [diethyl phosphate results in decreased secretion of POMC protein] (PMID 35777568)
- N-(2-(4-bromocinnamylamino)ethyl)-5-isoquinolinesulfonamide inhibits the reaction [Norepinephrine results in increased expression of PPARGC1A mRNA] (PMID 16513826)
- N-(2-(4-bromocinnamylamino)ethyl)-5-isoquinolinesulfonamide promotes the reaction [Copper Sulfate results in decreased expression of PRKACA mRNA] (PMID 37353053)
- N-(2-(4-bromocinnamylamino)ethyl)-5-isoquinolinesulfonamide promotes the reaction [Copper Sulfate results in decreased expression of PRKACA protein] (PMID 37353053)
- N-(2-(4-bromocinnamylamino)ethyl)-5-isoquinolinesulfonamide inhibits the reaction [Hydrogen Peroxide results in increased expression of PTGS2 mRNA] (PMID 21220312)
- N-(2-(4-bromocinnamylamino)ethyl)-5-isoquinolinesulfonamide inhibits the reaction [Tetrachlorodibenzodioxin results in increased expression of PTGS2 mRNA] (PMID 17407152, 19063610)
- N-(2-(4-bromocinnamylamino)ethyl)-5-isoquinolinesulfonamide inhibits the reaction [Tetrachlorodibenzodioxin results in increased expression of SLC2A4 mRNA] (PMID 17407152)
- N-(2-(4-bromocinnamylamino)ethyl)-5-isoquinolinesulfonamide inhibits the reaction [Tetrachlorodibenzodioxin results in increased expression of SOCS3 mRNA] (PMID 17407152)
- [N-(2-(4-bromocinnamylamino)ethyl)-5-isoquinolinesulfonamide co-treated with SB 203580] inhibits the reaction [perfluorooctane sulfonic acid results in decreased expression of STAR protein] (PMID 33359577)
- N-(2-(4-bromocinnamylamino)ethyl)-5-isoquinolinesulfonamide inhibits the reaction [Bucladesine results in increased expression of and results in increased phosphorylation of STAR protein] (PMID 18787026, 23362264)
- N-(2-(4-bromocinnamylamino)ethyl)-5-isoquinolinesulfonamide inhibits the reaction [Bucladesine results in increased expression of STAR mRNA] (PMID 23362264)
- N-(2-(4-bromocinnamylamino)ethyl)-5-isoquinolinesulfonamide inhibits the reaction [[Cyclic AMP co-treated with Verapamil] results in increased expression of STAR protein] (PMID 19822634)
- N-(2-(4-bromocinnamylamino)ethyl)-5-isoquinolinesulfonamide inhibits the reaction [perfluorooctane sulfonic acid results in decreased expression of STAR protein] (PMID 33359577)
- N-(2-(4-bromocinnamylamino)ethyl)-5-isoquinolinesulfonamide inhibits the reaction [Tetradecanoylphorbol Acetate promotes the reaction [Bucladesine results in increased expression of and results in increased phosphorylation of STAR protein]] (PMID 18755854)
- N-(2-(4-bromocinnamylamino)ethyl)-5-isoquinolinesulfonamide inhibits the reaction [Tetradecanoylphorbol Acetate results in increased expression of STAR protein] (PMID 18755854)
- N-(2-(4-bromocinnamylamino)ethyl)-5-isoquinolinesulfonamide inhibits the reaction [Tetrachlorodibenzodioxin results in increased expression of TNF mRNA] (PMID 17407152)
- N-(2-(4-bromocinnamylamino)ethyl)-5-isoquinolinesulfonamide inhibits the reaction [Hydrogen Peroxide results in increased expression of TNFAIP6 mRNA] (PMID 21220312)
- N-(2-(4-bromocinnamylamino)ethyl)-5-isoquinolinesulfonamide inhibits the reaction [scoparone results in increased expression of TYR protein] (PMID 17049123)
- N-(2-(4-bromocinnamylamino)ethyl)-5-isoquinolinesulfonamide inhibits the reaction [Colforsin results in increased expression of VEGFA mRNA] (PMID 10788502)
- N-(2-(4-bromocinnamylamino)ethyl)-5-isoquinolinesulfonamide inhibits the reaction [Norepinephrine results in increased expression of VEGFA] (PMID 10788502)
- N-(2-(4-bromocinnamylamino)ethyl)-5-isoquinolinesulfonamide inhibits the reaction [Norepinephrine results in increased expression of VEGFA mRNA] (PMID 10788502)
- N-(2-(4-bromocinnamylamino)ethyl)-5-isoquinolinesulfonamide inhibits the reaction [Tetrachlorodibenzodioxin results in increased expression of VEGFA mRNA] (PMID 19063610)

Effects on cell and tissue processes:
- [N-(2-(4-bromocinnamylamino)ethyl)-5-isoquinolinesulfonamide affects the susceptibility to [INS protein co-treated with 1-Methyl-3-isobutylxanthine co-treated with Dexamethasone]] which results in decreased activation of protein kinase A activity, in Mesenchymal Stem Cells, Cell Line, Tumor (PMID 29288687)
- N-(2-(4-bromocinnamylamino)ethyl)-5-isoquinolinesulfonamide inhibits the reaction [[licarin A affects the susceptibility to [INS protein co-treated with 1-Methyl-3-isobutylxanthine co-treated with Dexamethasone]] which results in increased activation of protein kinase A activity], in Mesenchymal Stem Cells, Cell Line, Tumor (PMID 29288687)
- N-(2-(4-bromocinnamylamino)ethyl)-5-isoquinolinesulfonamide promotes the reaction [Copper Sulfate results in decreased cAMP biosynthetic process], in Dopaminergic Neurons, Cell Line (PMID 37353053)
- N-(2-(4-bromocinnamylamino)ethyl)-5-isoquinolinesulfonamide inhibits the reaction [Exenatide inhibits the reaction [Dexamethasone results in increased cell death]], in Pancreas, Cells, Cultured (PMID 16644695)
- N-(2-(4-bromocinnamylamino)ethyl)-5-isoquinolinesulfonamide inhibits the reaction [Exenatide inhibits the reaction [Dexamethasone results in increased cell death]], in Pancreas, Cell Line (PMID 16644695)
- N-(2-(4-bromocinnamylamino)ethyl)-5-isoquinolinesulfonamide inhibits the reaction [[acyl-ghrelin affects cellular calcium ion homeostasis] which results in increased abundance of Calcium], in Hypothalamus, Neurons, Intracellular Space (PMID 28877214)
- N-(2-(4-bromocinnamylamino)ethyl)-5-isoquinolinesulfonamide inhibits the reaction [Isoproterenol results in increased gamma-aminobutyric acid import], in Frontal Lobe (PMID 30170018)
- N-(2-(4-bromocinnamylamino)ethyl)-5-isoquinolinesulfonamide inhibits the reaction [Isoproterenol results in increased lipid catabolic process], in 3T3-L1 Cells (PMID 25543134)
- N-(2-(4-bromocinnamylamino)ethyl)-5-isoquinolinesulfonamide inhibits the reaction [mono-(2-ethylhexyl)phthalate promotes the reaction [Isoproterenol results in increased lipid catabolic process]], in 3T3-L1 Cells (PMID 25543134)
- N-(2-(4-bromocinnamylamino)ethyl)-5-isoquinolinesulfonamide inhibits the reaction [Thioctic Acid results in increased lipid catabolic process], in Adipocytes, 3T3 Cells (PMID 22941773)
- N-(2-(4-bromocinnamylamino)ethyl)-5-isoquinolinesulfonamide results in decreased lipid catabolic process, in 3T3-L1 Cells (PMID 25543134)
- dihydromyricetin promotes the reaction [N-(2-(4-bromocinnamylamino)ethyl)-5-isoquinolinesulfonamide results in decreased melanin biosynthetic process], in Skin, Cell Line, Tumor (PMID 27586645)
- N-(2-(4-bromocinnamylamino)ethyl)-5-isoquinolinesulfonamide affects melanin biosynthetic process, in Melanocytes, Cell Line, Tumor (PMID 30849679)
- [N-(2-(4-bromocinnamylamino)ethyl)-5-isoquinolinesulfonamide affects melanin biosynthetic process] which results in decreased abundance of Melanins, in Melanocytes, Cell Line, Tumor (PMID 30849679)
- N-(2-(4-bromocinnamylamino)ethyl)-5-isoquinolinesulfonamide results in decreased melanin biosynthetic process, in Skin, Cell Line, Tumor (PMID 27586645)
- N-(2-(4-bromocinnamylamino)ethyl)-5-isoquinolinesulfonamide results in increased negative regulation of cAMP-dependent protein kinase activity, in Keratinocytes, Cells, Cultured (PMID 30503586)
- N-(2-(4-bromocinnamylamino)ethyl)-5-isoquinolinesulfonamide inhibits the reaction [7,8-Dihydro-7,8-dihydroxybenzo(a)pyrene 9,10-oxide results in increased neuron apoptotic process], in Cerebral Cortex, Neurons, Cells, Cultured (PMID 32115946)
- N-(2-(4-bromocinnamylamino)ethyl)-5-isoquinolinesulfonamide inhibits the reaction [Benzo(a)pyrene results in increased neuron apoptotic process], in Cerebral Cortex, Neurons (PMID 32115946)
- N-(2-(4-bromocinnamylamino)ethyl)-5-isoquinolinesulfonamide promotes the reaction [Copper Sulfate results in increased positive regulation of cell death], in Neurons, Cell Line, Tumor (PMID 25216733)
- N-(2-(4-bromocinnamylamino)ethyl)-5-isoquinolinesulfonamide inhibits the reaction [alternariol results in increased positive regulation of cell population proliferation], in Keratinocytes, Cells, Cultured (PMID 30503586)
- [N-(2-(4-bromocinnamylamino)ethyl)-5-isoquinolinesulfonamide co-treated with SB 203580] inhibits the reaction [perfluorooctane sulfonic acid results in decreased testosterone secretion], in Leydig Cells (PMID 33359577)
- N-(2-(4-bromocinnamylamino)ethyl)-5-isoquinolinesulfonamide inhibits the reaction [perfluorooctane sulfonic acid results in decreased testosterone secretion], in Leydig Cells (PMID 33359577)
